Pathway figure: Optineurin downregulation induces endoplasmic reticulum stress, chaperone-mediated autophagy, and apoptosis in pancreatic cancer cells
Paper: Optineurin downregulation induces endoplasmic reticulum stress, chaperone-mediated autophagy, and apoptosis in pancreatic cancer cells. Doaa M. Ali, et al. Cell Death Discov. 2019;5:128. PMC6689035, F7
Text mining of the figure suggests these Homo sapiens genes: OPTN, PRMT6, LAMP2, ATF4

Caption: OPTN knockdown triggered inhibition of autophagy and caused increased migration and reduced colony formation. PDAC cells tried to reverse autophagy inhibition by activating different pathways; i.e., by ER stress as indicated by activation of the PERK/EIF2-α /ATF4 pathway, by stimulating CMA as manifested by upregulation of LAMP2, and by a low increase in ROS production. Cells which could not reverse the consequences of OPTN knockdown underwent apoptosis
